Relations of Homo sapiens RCBTB2 in Comparative Toxicogenomics Database, through Pathway Commons
Gene-to-gene relations here were derived automatically, often by joining two papers through a shared chemical. They need not mean that one gene acts on the other.

RCBTB2 has its expression controlled by INS [PMID 28628672]; NOG [PMID 27188386].
RCBTB2 is affected by 3-isobutyl-1-methyl-7H-xanthine [PMID 28628672]; 5-fluorouracil [PMID 16584549]; CGP 52608 [PMID 28238834]; N(alpha)-methyl-L-tryptophan [PMID 31054353]; Resveratrol [PMID 23557933]; all-trans-retinoic acid [PMID 16140955, 23724009, 33167477]; belinostat [PMID 27188386]; beta-naphthoflavone [PMID 32858204]; bis(2-ethylhexyl) phthalate [PMID 31163220]; bisphenol A [PMID 28628672, 31601247, 36232920]; cisplatin [PMID 27594783]; cyclosporin A [PMID 20106945, 27989131]; dexamethasone [PMID 28628672]; diuron [PMID 35967413]; dorsomorphin [PMID 27188386]; ethyl methanesulfonate [PMID 23649840]; fulvestrant [PMID 31601247]; indometacin [PMID 28628672]; lead(0) [PMID 22313790]; methyl methanesulfonate [PMID 23649840]; methylmercury chloride [PMID 23179753, 28001369]; motexafin gadolinium [PMID 16357179]; nickel atom [PMID 23195993]; phenylmercury acetate [PMID 26272509, 27188386]; potassium chromate [PMID 22714537].
RCBTB2 is affected by protein kinase inhibitor [PMID 28003376]; sodium arsenite [PMID 29319823]; sodium dichromate [PMID 17685462]; sunitinib [PMID 31533062]; valproic acid [PMID 23179753, 24383497, 24935251, 25979313, 26272509, 27188386 and 1 more]; zinc acetate [PMID 16357179]; zoledronic acid [PMID 24714768].
RCBTB2 is in a complex with RORA.